Pathway figure: Deletion of both cytosolic superoxide dismutases impacts metabolite concentrations and enzyme abundance of TCA cycle (A), glycolysis (B), and pentose phosphate pathway (C)
Paper: Impact of ROS-Induced Damage of TCA Cycle Enzymes on Metabolism and Virulence of Salmonella enterica serovar Typhimurium. Janina Noster, et al. Front Microbiol. 2019;10:762. PMC6491894, FIGURE 1
Possible Homo sapiens genes, matched automatically to the figure's text: GLC1P, CIT, MAL, RPIA, RPE, SDHB, SDHA, SDHD, SDHC

Caption: Deletion of both cytosolic superoxide dismutases impacts metabolite concentrations and enzyme abundance of TCA cycle (A), glycolysis (B), and pentose phosphate pathway (C). STM WT and STM ΔsodAB strains were grown aerobically in LB broth for 18.5 h at 37°C, harvested and proteomes or metabolomes were extracted for quantitative profiling using LC-MSE or GC-MS, respectively. Data represent means of at least three biological replicates for metabolomics or proteomics analyses. Data were adjusted for multiple hypothesis testing and only significant differences with p < 0.05 or lower are displayed color-encoded. Oval symbols indicate relative changes in enzyme amounts detected for STM ΔsodAB compared to WT, whereas squares reflect relative changes in amounts of metabolites. Gray symbols are indifferent in enzyme or metabolite amounts.
